dolichol and dolichyl phosphate biosynthesis
Source: HumanCyc, through Pathway Commons. Organism: Homo sapiens.
Pathway Commons derived these pairs by rule from the database's reactions. Any PMIDs belong to those reactions, and may not test the pair.

Binary relations derived from the pathway's reactions:
SRD5A3 catalyses a step that precedes the step catalysed by DOLK [PMID 12213788, 17273964, 20637498, 20700148, 22240719, 22242004].
Each of isopentenyl diphosphate(3-), 2-trans,6-trans-farnesyl diphosphate(3-) is consumed under control of DHDDS, NUS1 [PMID 7374371, 12591616, 14652022, 21295282, 21295283, 21572394 and 1 more].
Dolichol-16 is consumed under control of DOLK.
CTP(4-) is consumed under control of DOLK [PMID 12213788, 17273964, 22242004].
Dolichol-16 is used to produce CDP(3-), dolichyl phosphate.
CTP(4-) is used to produce dolichyl phosphate; CDP(3-) [PMID 131802, 193556, 1810251, 1851158, 2987258, 6091737 and 25 more].
DOLK controls production of dolichyl phosphate; CDP(3-) [PMID 12213788, 17273964].
SRD5A3 controls production of Dolichol-16 [PMID 20637498].
isopentenyl diphosphate(3-) reacts with 2-trans,6-trans-farnesyl diphosphate(3-) [PMID 7374371, 12591616, 14652022, 16262699, 17477828, 17477829 and 4 more].
Dolichol-16 reacts with CTP(4-).
Found in complexes with one another: DHDDS, NUS1 [PMID 14681455, 21572394, 25066056, 32817466, 33077723].

Genes (4): DHDDS, DOLK, NUS1, SRD5A3
Small molecules (6): 2-trans,6-trans-farnesyl diphosphate(3-); CDP(3-); CTP(4-); Dolichol-16; dolichyl phosphate; isopentenyl diphosphate(3-)